Relations of Homo sapiens PIGR in Comparative Toxicogenomics Database, through Pathway Commons
Pathway Commons computed the links between genes from records about chemicals. Many just mean that two genes share a chemical or a treatment in the cited papers.

PIGR changes the state of AREG [PMID 23159501, 28355232]; CSF2 [PMID 23159501, 28355232]; CXCL8 [PMID 21757418, 22331494, 23159502, 28355232]; IL1B [PMID 23159501, 23159502, 28355232]; IL6 [PMID 23159501, 23159502, 25219656, 28355232, 31268311]; MMP2 [PMID 26179980, 28355232]; TNF [PMID 23159501, 28355232, 31268311]; TP53 [PMID 21756780, 28355232].
PIGR is affected by Arsenic [PMID 28793237]; N(alpha)-methyl-L-tryptophan [PMID 31054353]; Resveratrol [PMID 23557933]; aflatoxin B1 [PMID 19770486, 27153756, 32234424]; all-trans-retinoic acid [PMID 23830798]; benzo[a]pyrene [PMID 19770486, 27901495, 32234424]; cadmium atom [PMID 29741670]; methylarsonous acid [PMID 24625837]; paracetamol [PMID 26690555, 29067470]; permethrin [PMID 37047231]; valproic acid [PMID 29154799]; zoledronic acid [PMID 24714768].